DNA-directed RNA polymerase III subunit RPC7-like (gene POLR3GL, UniProt Q9BT43, HMDBP09349); also called DNA-directed RNA polymerase III subunit G-like, RNA polymerase III subunit C7-like

Organism: Homo sapiens
Type: enzyme
General function: Transcription
Domains: RNA_pol_3_Rpc31 (PF11705)

Reactions:
reaction R00435 (experimental data)
reaction R00441 (experimental data)
reaction R00442 (experimental data)
reaction R00443 (experimental data)

Associated metabolites:
Cytidine triphosphate; Pyrophosphate; Uridine triphosphate; Adenosine triphosphate; Guanosine triphosphate; Phosphate

Pathways:
Cytosolic DNA-sensing pathway (map04623); Epstein-Barr virus infection (map05169); Purine metabolism (map00230); Pyrimidine metabolism (map00240); RNA polymerase (map03020)

Gene Ontology:
Biological process: transcription elongation from RNA polymerase III promoter; termination of RNA polymerase III transcription
Cellular component: nucleoplasm

References:
PMID 14702039, PMID 15489334